Reaction: H2O + Arg-Pro-Pro-Gly-Clp-Ser-Pro-Clp-Arg <-> Ser-Pro-Clp-Arg + Arg-Pro-Pro-Gly-Clp (SABIO-RK)
MetaNetX Reaction: MNXR172346

Mus musculus: meprin A (EC 3.4.24.18).
  - H2O + Arg-Pro-Pro-Gly-Clp-Ser-Pro-Clp-Arg => Ser-Pro-Clp-Arg + Arg-Pro-Pro-Gly-Clp; rate law Michaelis-Menten; pH 8.7; kcat 26.6 s^-1, kcat/Km(Arg-Pro-Pro-Gly-Clp-Ser-Pro-Clp-Arg) 9.4e+04 M^-1 s^-1, Km(Arg-Pro-Pro-Gly-Clp-Ser-Pro-Clp-Arg) 0.000282 M, concentration(unknown compound) 1.6e-08 M
Also curated for: Mus musculus EC 3.4.24.18 meprin A (PMID 1883833).